Typical RTKs-activated signaling cascades
Protein kinases in neurodegenerative diseases: current understandings and implications for drug discovery. Xiaolei Wu, et al. Signal Transduct Target Ther. 2025;10(NA). PMC12056177, F3

Typical RTKs-activated signaling cascades. Activation of the receptors (including growth factor receptors such as platelet-derived growth factor receptor (PDGFR), epidermal growth factor receptor (EGFR), vascular endothelial growth factor (VEGFR), and fibroblast growth factor receptor (FGFR), as well as tyrosine kinase receptor B (TrkB) and insulin-like growth factor 1 (IGF-1R)) by the corresponding cytokines, growth factors, and hormones induces autophosphorylation of their receptor tyrosine residues within the cell, thereby further amplifying the kinase activity, exposing the tyrosine phosphorylation docking sites, allowing them to be recognized by cytoplasmic proteins with Src homology 2 domain (SH2) or phosphotyrosine-binding (PTB) domains. Activated RTKs are able to recruit various signaling molecules and initiate downstream pathways. One major pathway involves the activation of phosphatidylinositol-3 kinase (PI3K), which converts PIP2 to PIP3, thereby activating AKT. Another pathway involves phospholipase C gamma (PLCγ), which, upon phosphorylation, stimulates protein kinase C (PKC) activity and mobilizes intracellular calcium (Ca2+). Concurrently, the RTK signaling cascade engages the Ras-Raf-MEK-ERK pathway via GRB2. Collectively, these pathways regulate diverse cellular processes, including cell cycle progression, proliferation, differentiation, survival, migration, metabolism, and other key functions. This figure was created with BioRender.com

Possible Homo sapiens genes, matched automatically to the figure's text: KRAS, HRAS, NRAS, PIK3CA, PIK3CB, PIK3CD, PIK3CG, PIK3R3, PIK3R4, PIK3R5, PIK3R6, PIK3R1, PIK3R2, GRB2, PLCG1, PLCG2, AKT1, AKT2, AKT3, MTG1, PRRT2, PRKCA, PRKCB, PRKCD, PRKCE, PRKCG, PRKCH, PRKCI, PRKCQ, PRKCZ, PRKD3, ZHX2, ARAF, BRAF, RAF1, EPHB2, MAPK1, MAPK3, MAP2K7, MAP2K1, MAP2K2
